EC 5.3.1.9: glucose-6-phosphate isomerase (BRENDA) (part 1 of 6)
Reaction: alpha-D-glucose 6-phosphate = beta-D-fructofuranose 6-phosphate
Class: Isomerases > Intramolecular oxidoreductases > Interconverting aldoses and ketoses, and related compounds
Synonyms: Phosphohexoisomerase, D-Glucose-6-phosphate isomerase, Glucose phosphate isomerase, Glucose 6-phosphate isomerase, Glucose phosphoisomerase, Hexose isomerase, Hexose monophosphate isomerase, Hexose 6-phosphate isomerase, Hexose phosphate isomerase, Hexosephosphate isomerase, Isomerase, glucose phosphate, Oxoisomerase, Phosphoglucoisomerase, Phosphoglucose isomerase, Phosphohexomutase, Phosphohexose isomerase, Phosphosaccharomutase, 6-Phosphoglucose isomerase, PGI, Glucosephosphate isomerase 2, PHI, GPI, Neuroleukin, NLK, PGI2, PGI3, SA-36, Sperm antigen-36, VEG54, Vegetative protein 54, D-glucose-6-phosphate ketol-isomerase, autocrine motility factor, AMF, Cupin-PGI, SwoM, glucose-6-phosphate isomerase, cytosolic, G6-PI, phosphoglucose isomerase/autocrine motility factor, PGI/AMF, glucose-6-phosphate isomerase, AfcPGI, autocrine motility factor/phosphoglucose isomerase, AMF/PGI, TK1111, pgiA, Pgi1, At4g24620
BRENDA pathways: d-mannose degradation; glycolysis; pentose phosphate pathway
KEGG pathways: Amino sugar and nucleotide sugar metabolism; Biosynthesis of secondary metabolites; Fructose and mannose metabolism; Glycolysis / Gluconeogenesis; Microbial metabolism in diverse environments; Pentose phosphate pathway; Starch and sucrose metabolism
MetaCyc pathways: 1,3-propanediol biosynthesis (engineered); 1,5-anhydrofructose degradation; Bifidobacterium shunt; D-mannose degradation I; D-mannose degradation II; D-sorbitol biosynthesis I; GDP-mannose biosynthesis; UDP-N-acetyl-D-galactosamine biosynthesis II; UDP-N-acetyl-D-galactosamine biosynthesis III; UDP-N-acetyl-D-glucosamine biosynthesis I; UDP-N-acetyl-D-glucosamine biosynthesis II; beta-(1,4)-mannan degradation; beta-1,4-D-mannosyl-N-acetyl-D-glucosamine degradation; chitin biosynthesis; formaldehyde oxidation I; gluconeogenesis I; gluconeogenesis II (Methanobacterium thermoautotrophicum); gluconeogenesis III; glycolysis I (from glucose 6-phosphate); glycolysis III (from glucose); glycolysis V (Pyrococcus); heterolactic fermentation; mannitol biosynthesis; mannitol degradation II; starch biosynthesis; sucrose biosynthesis I (from photosynthesis); sucrose biosynthesis II; sucrose biosynthesis III; sucrose degradation II (sucrose synthase); sucrose degradation III (sucrose invertase); sucrose degradation IV (sucrose phosphorylase)

Protein in Homo sapiens: studied in [Noltmann 1972, Tsuboi 1971, Gracy 1975, Baumann 1988, Mishra 2004, Funasaka 2009, Tsutsumi 2009, Araki 2009, Lin 2015]; 4 isoforms: 1, 2 ,3 and 4 [Sun 1990]; native enzyme and mutant enzymes Thr5 to Ile, Thr224 to Met, Gln343 to Arg, and Asp539 to Asn [Kanno 1998]; patients with rheumatid arthritis [Muraki 2004]; patient suffering chronic nonspherocytic hemolytic anemia [Repiso 2005]; patients with inflammatory arthritic diseases [Schaller 2006]; phosphoglucose isomerase/autocrine motility factor [Yanagawa 2007, Funasaka 2007]; autocrine motility factor/glucose-6-phosphate isomerase [Dobashi 2006]; GPI (P06744) [Lin 2009, Somarowthu 2011]
Natural substrates and products in Homo sapiens: D-fructose 6-phosphate <=> D-glucose 6-phosphate [Lin 2009]; D-glucose 6-phosphate <=> D-fructose 6-phosphate [Lin 2009]; the enzyme can also act as an autocrine motility factor, neuroleukin, and maturation factor [Lin 2009]; PGI/AMF stimulates beta-catenin expression and is involved in E-cadherin and beta-catenin expression regulation, overview [Funasaka 2009]; D-glucose 6-phosphate -> D-fructose 6-phosphate [Somarowthu 2011]
Substrates and products in Homo sapiens: Fructose 6-phosphate -> Glucose 6-phosphate (r) [Noltmann 1972, Gracy 1975, Kanno 1998]; Glucose 6-phosphate -> Fructose 6-phosphate (r) [Noltmann 1972, Gracy 1975, Kanno 1998]; Fructose 6-phosphate -> Glucose 6-phosphate [Tsuboi 1971]; D-fructose 6-phosphate <=> D-glucose 6-phosphate [Repiso 2005]; D-glucose 6-phosphate <=> D-fructose 6-phosphate [Repiso 2005]
Inhibitors (-) in Homo sapiens: 6-phosphogluconate [Noltmann 1972, Tsuboi 1971]; insulin-like growth factor binding protein-3 (both glycosylated and unglycosylated, binding and inhibition of enzyme) [Mishra 2004]; GTP (competitive inhibitor, also compromises the autocrine motility factor function of the enzyme. The GTP-binding site partially overlaps with the catalytic site. In addition,GTP stabilizes the structure of PGI against heat- and detergent-induced denaturation. GTP is bound in a syn-conformation with the gamma-phosphate group located near the phosphate-binding loop and the ribose moiety positioned away from the active-site residues) [Lin 2015]
Ki in Homo sapiens: 0.063 mM for GTP (pH 7.5, 30°C) [Lin 2015]
KM in Homo sapiens: 0.12 mM for fructose 6-phosphate [Noltmann 1972]; 0.0186 mM for fructose 6-phosphate (isomerase a) [Tsuboi 1971]; 0.0205 mM for fructose 6-phosphate (isomerase c) [Tsuboi 1971]; 0.0213 mM for fructose 6-phosphate (isomerase b) [Tsuboi 1971]; 0.071 mM for fructose 6-phosphate [Gracy 1975]; 0.12 mM for fructose 6-phosphate (glucose 6-phosphate) [Gracy 1975]; 0.0596 mM for fructose 6-phosphate (mutant enzyme Thr224 to Met) [Kanno 1998]; 0.0635 mM for fructose 6-phosphate (native enzyme) [Kanno 1998]; 0.0657 mM for fructose 6-phosphate (mutant enzyme Thr5 to Ile) [Kanno 1998]; 0.0734 mM for fructose 6-phosphate (mutant enzyme Asp539 to Asn) [Kanno 1998]; 0.0769 mM for fructose 6-phosphate (mutant enzyme Gln343 to Arg) [Kanno 1998]; 0.351 mM for glucose 6-phosphate (mutant enzyme Thr224 to Met) [Kanno 1998]; 0.445 mM for glucose 6-phosphate (native enzyme) [Kanno 1998]; 0.449 mM for glucose 6-phosphate (mutant enzyme Thr5 to Ile) [Kanno 1998]; 0.505 mM for glucose 6-phosphate (mutant enzyme Asp539 to Asn) [Kanno 1998]; 0.573 mM for glucose 6-phosphate (mutant enzyme Gln343 to Arg) [Kanno 1998]; 169 mM for D-fructose 6-phosphate (wild-type, 37°C, pH 8.0) [Repiso 2005]; 170 mM for D-fructose 6-phosphate (mutant A346H, 37°C, pH 8.0) [Repiso 2005]; 221 mM for D-glucose 6-phosphate (wild-type, 37°C, pH 8.0) [Repiso 2005]; 267.4 mM for D-glucose 6-phosphate (mutant A346H, 37°C, pH 8.0) [Repiso 2005]; 0.031 mM for D-fructose 6-phosphate (pH 7.5, 30°C, recombinant mutant S278L) [Lin 2009]; 0.034 mM for D-fructose 6-phosphate (pH 7.5, 30°C, recombinant mutant I525T) [Lin 2009]; 0.037 mM for D-fructose 6-phosphate (pH 7.5, 30°C, recombinant wild-type enzyme) [Lin 2009]; 0.038 mM for D-fructose 6-phosphate (pH 7.5, 30°C, recombinant mutant R347H) [Lin 2009]; 0.038 mM for D-fructose 6-phosphate (pH 7.5, 30°C, recombinant mutant R75G) [Lin 2009]; 0.039 mM for D-fructose 6-phosphate (pH 7.5, 30°C, recombinant mutant L487F) [Lin 2009]; 0.045 mM for D-fructose 6-phosphate (pH 7.5, 30°C, recombinant mutant A300P) [Lin 2009]; 0.045 mM for D-fructose 6-phosphate (pH 7.5, 30°C, recombinant mutant L339P) [Lin 2009]; 0.046 mM for D-fructose 6-phosphate (pH 7.5, 30°C, recombinant mutant R347C) [Lin 2009]; 0.046 mM for D-fructose 6-phosphate (pH 7.5, 30°C, recombinant mutant T375R) [Lin 2009]; 0.05 mM for D-fructose 6-phosphate (pH 7.5, 30°C, recombinant mutant E495K) [Lin 2009]; 0.061 mM for D-fructose 6-phosphate (pH 7.5, 30°C, recombinant mutant R83W) [Lin 2009]; 0.063 mM for D-fructose 6-phosphate (pH 7.5, 30°C, recombinant mutant T195I) [Lin 2009]
KM in Homo sapiens: 0.063 mM for D-fructose 6-phosphate (pH 7.5, 30°C, recombinant mutant V101M) [Lin 2009]; 0.068 mM for D-fructose 6-phosphate (pH 7.5, 30°C, recombinant mutant R472H) [Lin 2009]; 0.18 mM for D-glucose 6-phosphate (mutant enzyme D511N, at 21°C in 20 mM HEPES buffer (pH 7.5)) [Somarowthu 2011]; 0.2-1 mM for D-glucose 6-phosphate (mutant enzyme H100L, at 21°C in 20 mM HEPES buffer (pH 7.5)) [Somarowthu 2011]; 0.23 mM for D-glucose 6-phosphate (mutant enzyme E495Q, at 21°C in 20 mM HEPES buffer (pH 7.5)) [Somarowthu 2011]; 0.29 mM for D-glucose 6-phosphate (mutant enzyme H396L, at 21°C in 20 mM HEPES buffer (pH 7.5)) [Somarowthu 2011]; 0.29 mM for D-glucose 6-phosphate (wild type enzyme, at 21°C in 20 mM HEPES buffer (pH 7.5)) [Somarowthu 2011]; 0.3 mM for D-glucose 6-phosphate (mutant enzyme Y274F, at 21°C in 20 mM HEPES buffer (pH 7.5)) [Somarowthu 2011]; 0.3 mM for D-glucose 6-phosphate (mutant enzyme Y341F, at 21°C in 20 mM HEPES buffer (pH 7.5)) [Somarowthu 2011]; 0.5 mM for D-glucose 6-phosphate (mutant enzyme Q388A, at 21°C in 20 mM HEPES buffer (pH 7.5)) [Somarowthu 2011]; 0.73 mM for D-glucose 6-phosphate (mutant enzyme S185A, at 21°C in 20 mM HEPES buffer (pH 7.5)) [Somarowthu 2011]; 0.78 mM for D-glucose 6-phosphate (mutant enzyme N386A, at 21°C in 20 mM HEPES buffer (pH 7.5)) [Somarowthu 2011]; 1.04 mM for D-glucose 6-phosphate (mutant enzyme N154Q, at 21°C in 20 mM HEPES buffer (pH 7.5)) [Somarowthu 2011]
kcat in Homo sapiens: 3330 s-1 for fructose 6-phosphate (isomerase a) [Tsuboi 1971]; 0.3 s-1 for D-glucose 6-phosphate (pH 7.5, 30°C, recombinant mutant S278L) [Lin 2009]; 0.6 s-1 for D-fructose 6-phosphate (pH 7.5, 30°C, recombinant mutant S278L) [Lin 2009]; 15 s-1 for D-fructose 6-phosphate (pH 7.5, 30°C, recombinant mutant L339P) [Lin 2009]; 17 s-1 for D-glucose 6-phosphate (pH 7.5, 30°C, recombinant mutant L487F) [Lin 2009]; 19 s-1 for D-fructose 6-phosphate (pH 7.5, 30°C, recombinant mutant L487F) [Lin 2009]; 31 s-1 for D-glucose 6-phosphate (pH 7.5, 30°C, recombinant mutant L339P) [Lin 2009]; 42 s-1 for D-fructose 6-phosphate (pH 7.5, 30°C, recombinant mutant R347H) [Lin 2009]; 61 s-1 for D-glucose 6-phosphate (pH 7.5, 30°C, recombinant mutant A300P) [Lin 2009]; 63 s-1 for D-glucose 6-phosphate (pH 7.5, 30°C, recombinant mutant R347H) [Lin 2009]; 75 s-1 for D-fructose 6-phosphate (pH 7.5, 30°C, recombinant mutant T375R) [Lin 2009]; 76 s-1 for D-fructose 6-phosphate (pH 7.5, 30°C, recombinant mutant I525T) [Lin 2009]; 80 s-1 for D-glucose 6-phosphate (pH 7.5, 30°C, recombinant mutant T375R) [Lin 2009]; 93 s-1 for D-fructose 6-phosphate (pH 7.5, 30°C, recombinant mutant R75G) [Lin 2009]; 100 s-1 for D-fructose 6-phosphate (pH 7.5, 30°C, recombinant mutant A300P) [Lin 2009]; 110 s-1 for D-glucose 6-phosphate (pH 7.5, 30°C, recombinant mutant I525T) [Lin 2009]; 120 s-1 for D-glucose 6-phosphate (pH 7.5, 30°C, recombinant mutant R83W) [Lin 2009]; 130 s-1 for D-glucose 6-phosphate (pH 7.5, 30°C, recombinant mutant R75G) [Lin 2009]; 140 s-1 for D-glucose 6-phosphate (pH 7.5, 30°C, recombinant mutant V101M) [Lin 2009]; 150 s-1 for D-fructose 6-phosphate (pH 7.5, 30°C, recombinant mutant R347C) [Lin 2009]; 160 s-1 for D-fructose 6-phosphate (pH 7.5, 30°C, recombinant mutant V101M) [Lin 2009]; 190 s-1 for D-fructose 6-phosphate (pH 7.5, 30°C, recombinant mutant R472H) [Lin 2009]; 190 s-1 for D-fructose 6-phosphate (pH 7.5, 30°C, recombinant mutant R83W) [Lin 2009]; 260 s-1 for D-glucose 6-phosphate (pH 7.5, 30°C, recombinant mutant R472H) [Lin 2009]; 300 s-1 for D-fructose 6-phosphate (pH 7.5, 30°C, recombinant mutant T195I) [Lin 2009]; 350 s-1 for D-glucose 6-phosphate (pH 7.5, 30°C, recombinant mutant R347C) [Lin 2009]; 380 s-1 for D-glucose 6-phosphate (pH 7.5, 30°C, recombinant mutant T195I) [Lin 2009]; 420 s-1 for D-fructose 6-phosphate (pH 7.5, 30°C, recombinant mutant E495K) [Lin 2009]; 650 s-1 for D-fructose 6-phosphate (pH 7.5, 30°C, recombinant wild-type enzyme) [Lin 2009]
kcat in Homo sapiens: 750 s-1 for D-glucose 6-phosphate (pH 7.5, 30°C, recombinant mutant E495K) [Lin 2009]; 1000 s-1 for D-glucose 6-phosphate (pH 7.5, 30°C, recombinant wild-type enzyme) [Lin 2009]; 0.04 s-1 for D-glucose 6-phosphate (kcat below 0.04 s-1,mutant enzyme K362A, at 21°C in 20 mM HEPES buffer (pH 7.5)) [Somarowthu 2011]; 0.04 s-1 for D-glucose 6-phosphate (kcat below 0.04 s-1mutant enzyme H389L, at 21°C in 20 mM HEPES buffer (pH 7.5)) [Somarowthu 2011]; 0.6 s-1 for D-glucose 6-phosphate (mutant enzyme H100L, at 21°C in 20 mM HEPES buffer (pH 7.5)) [Somarowthu 2011]; 1.3 s-1 for D-glucose 6-phosphate (mutant enzyme D511N, at 21°C in 20 mM HEPES buffer (pH 7.5)) [Somarowthu 2011]; 1.6 s-1 for D-glucose 6-phosphate (mutant enzyme E495Q, at 21°C in 20 mM HEPES buffer (pH 7.5)) [Somarowthu 2011]; 4-5 s-1 for D-glucose 6-phosphate (mutant enzyme Q388A, at 21°C in 20 mM HEPES buffer (pH 7.5)) [Somarowthu 2011]; 21 s-1 for D-glucose 6-phosphate (mutant enzyme H396L, at 21°C in 20 mM HEPES buffer (pH 7.5)) [Somarowthu 2011]; 240 s-1 for D-glucose 6-phosphate (mutant enzyme Y274F, at 21°C in 20 mM HEPES buffer (pH 7.5)) [Somarowthu 2011]; 340 s-1 for D-glucose 6-phosphate (mutant enzyme Y341F, at 21°C in 20 mM HEPES buffer (pH 7.5)) [Somarowthu 2011]; 360 s-1 for D-glucose 6-phosphate (mutant enzyme S185A, at 21°C in 20 mM HEPES buffer (pH 7.5)) [Somarowthu 2011]; 470 s-1 for D-glucose 6-phosphate (mutant enzyme N154Q, at 21°C in 20 mM HEPES buffer (pH 7.5)) [Somarowthu 2011]; 470 s-1 for D-glucose 6-phosphate (mutant enzyme N386A, at 21°C in 20 mM HEPES buffer (pH 7.5)) [Somarowthu 2011]; 500 s-1 for D-glucose 6-phosphate (wild type enzyme, at 21°C in 20 mM HEPES buffer (pH 7.5)) [Somarowthu 2011]
kcat/KM in Homo sapiens: 2.7 mM-1 s-1 for D-glucose 6-phosphate (mutant enzyme H100L, at 21°C in 20 mM HEPES buffer (pH 7.5)) [Somarowthu 2011]; 6.7 mM-1 s-1 for D-glucose 6-phosphate (mutant enzyme E495Q, at 21°C in 20 mM HEPES buffer (pH 7.5)) [Somarowthu 2011]; 7.4 mM-1 s-1 for D-glucose 6-phosphate (mutant enzyme D511N, at 21°C in 20 mM HEPES buffer (pH 7.5)) [Somarowthu 2011]; 72 mM-1 s-1 for D-glucose 6-phosphate (mutant enzyme H396L, at 21°C in 20 mM HEPES buffer (pH 7.5)) [Somarowthu 2011]; 90 mM-1 s-1 for D-glucose 6-phosphate (mutant enzyme Q388A, at 21°C in 20 mM HEPES buffer (pH 7.5)) [Somarowthu 2011]; 450 mM-1 s-1 for D-glucose 6-phosphate (mutant enzyme N154Q, at 21°C in 20 mM HEPES buffer (pH 7.5)) [Somarowthu 2011]; 490 mM-1 s-1 for D-glucose 6-phosphate (mutant enzyme S185A, at 21°C in 20 mM HEPES buffer (pH 7.5)) [Somarowthu 2011]; 610 mM-1 s-1 for D-glucose 6-phosphate (mutant enzyme N386A, at 21°C in 20 mM HEPES buffer (pH 7.5)) [Somarowthu 2011]; 790 mM-1 s-1 for D-glucose 6-phosphate (mutant enzyme Y274F, at 21°C in 20 mM HEPES buffer (pH 7.5)) [Somarowthu 2011]; 1100 mM-1 s-1 for D-glucose 6-phosphate (mutant enzyme Y341F, at 21°C in 20 mM HEPES buffer (pH 7.5)) [Somarowthu 2011]; 1700 mM-1 s-1 for D-glucose 6-phosphate (wild type enzyme, at 21°C in 20 mM HEPES buffer (pH 7.5)) [Somarowthu 2011]
Specific activity in Homo sapiens: 500 µmol/min/mg (D-glucose 6-phosphate formation, isomerase c) [Tsuboi 1971]; 600 µmol/min/mg (D-glucose 6-phosphate formation, isomerase b) [Tsuboi 1971]; 870 µmol/min/mg (D-glucose 6-phosphate formation, isomerase a) [Tsuboi 1971]; 620 µmol/min/mg (purified wild-type enzyme) [Lin 2009]
Function in Homo sapiens: malfunction (deficiency of the enzymatic activity in red blood cells causes nonspherocytic hemolytic anemia) [Lin 2009]; malfunction (PGI/AMF is correlated with breast cancer and poor prognosis in breast cancer. Inhibition of PGI/AMF expression triggers mesenchymal-to-epithelial transition in aggressive mesenchymal-type breast cancer MD-MB-231 cells) [Funasaka 2009]; physiological function (PGI/AMF is a housekeeping gene product/cytokine that catalyzes a step in glycolysis and gluconeogenesis, and acts as a multifunctional cytokine associated with aggessive tumors. PGI/AMF induces a mesenchymal-like morphologic conversion being a key enzyme for both epithelial-to-mesenchymal transition in the initiating step of cancer metastasis and mesenchymal-to-epithelial transition in the late stage of metastasis during breast cancer progression, overview) [Funasaka 2009]; metabolism (key enzyme in the AMF signaling pathway, overview) [Araki 2009]; physiological function (AMF is critical for the migration, invasion, metastasis, and anti-apoptotic effects of malignant tumor cells, and its multiple roles in tumor progression may be mediated by certain downstream pathways and effectors. Phosphoglucose isomerase/autocrine motility factor promotes melanoma cell migration through ERK activation dependent on autocrine production of interleukin-8, overview) [Araki 2009]; malfunction (enzyme deficiency leads to nonspherocytic hemolytic anemia) [Somarowthu 2011]
Localisation in Homo sapiens: membrane [Mishra 2004]
Source tissue in Homo sapiens: erythrocyte [Noltmann 1972, Tsuboi 1971, Gracy 1975, Lin 2009]; heart [Gracy 1975]; placenta [Sun 1990]; gastrointestinal cancer cell (3 enzyme variants are due to a specific intracellular cleavage of the enzyme in the malignant cells) [Baumann 1988]; mononuclear cell (peripheral blood mononuclear cell) [Muraki 2004]; MCF-7 cell [Mishra 2004]; T-47D cell [Mishra 2004]; serum [Schaller 2006]; synovial tissue (synovial fluid) [Schaller 2006]; HS-68 cell [Yanagawa 2007]; HT-1080 cell [Yanagawa 2007, Funasaka 2007]; fibrosarcoma cell [Funasaka 2007]; carcinoma cell [Dobashi 2006]; lung [Dobashi 2006]; breast cancer cell [Funasaka 2009]; MCF-10A cell [Funasaka 2009]; MDA-MB-231 cell [Funasaka 2009]; colonic cancer cell colon carcinomas show increased PGI expression compared to control cells, overview [Tsutsumi 2009]; DLD-1 cell [Tsutsumi 2009]; melanoma cell [Araki 2009]; SB-2 cell [Araki 2009]; liver [Lin 2015]
Variants in Homo sapiens: Q343R (mutant enzymes Thr5 to Ile exhibits marked thermal instability. Mutant Thr224 to Met shows normal substrate affinity in spite of slight decrease in both specific activity and thermostability. Mutant Gln343 to Arg and Asp539 to Asn show impaired substrate affinity) [Kanno 1998]; R539N (mutant enzymes Thr5 to Ile exhibits marked thermal instability. Mutant Thr224 to Met shows normal substrate affinity in spite of slight decrease in both specific activity and thermostability. Mutant Gln343 to Arg and Asp539 to Asn show impaired substrate affinity) [Kanno 1998]; T224M (mutant enzymes Thr5 to Ile exhibits marked thermal instability. Mutant Thr224 to Met shows normal substrate affinity in spite of slight decrease in both specific activity and thermostability. Mutant Gln343 to Arg and Asp539 to Asn show impaired substrate affinity) [Kanno 1998]; T5I (mutant enzymes Thr5 to Ile exhibits marked thermal instability. Mutant Thr224 to Met shows normal substrate affinity in spite of slight decrease in both specific activity and thermostability. Mutant Gln343 to Arg and Asp539 to Asn show impaired substrate affinity) [Kanno 1998]; A346H (mutation identified in a patient suffering from chronic nonspherocytic hemolytic anemia. Loss of 82% of enzyme activity, loss of enzyme capability to dimerize. Mutation results in significant changes in erythrocyte metabolism) [Repiso 2005]; downregulation of enzyme expression by siRNA results in increased sensitivity to oxidative stress and oxidative stress-induced cellular senescence. The senscence pathway involving p21 cyclin-dependent kinase inhibitor is up-regulated in enzyme knock-down cells [Funasaka 2007]; A300P (the mutation may affect the folding efficiency of the enzyme protein, the mutant shows reduced expression level and barely detectable activity) [Lin 2009]; E495K (the mutation may affect the folding efficiency of the enzyme protein, the mutant shows reduced expression level and barely detectable activity) [Lin 2009]; E495K (the mutation weakens network bonding of the enzyme) [Lin 2009]; H389R (the mutation at or near the active site highly affects the catalytic efficiency of the enzyme, the mutant shows barely detectable activity) [Lin 2009]; I525T (the mutation decreases the enzyme tolerance to heat or SDS by mechanisms of decreasing packing efficiency) [Lin 2009]; I525T (the mutation destabilizes the ternary structure of the enzyme) [Lin 2009]; L339P (the mutation decreases the enzyme tolerance to heat or SDS by mechanisms of decreasing packing efficiency) [Lin 2009]
Variants in Homo sapiens: L339P (the mutation may affect the folding efficiency of the enzyme protein, the mutant shows reduced expression level and barely detectable activity) [Lin 2009]; L487F (the mutation decreases the enzyme tolerance to heat or SDS by mechanisms of decreasing packing efficiency) [Lin 2009]; thermoinactivation of GPI genetic variants, phenotypes, overview [Lin 2009]; R273H (the mutation at or near the active site highly affects the catalytic efficiency of the enzyme, the mutant shows barely detectable activity) [Lin 2009]; R347C (the mutation destabilizes the ternary structure of the enzyme) [Lin 2009]; R347C (the mutation weakens network bonding of the enzyme) [Lin 2009]; R347H (the mutation destabilizes the ternary structure of the enzyme) [Lin 2009]; R347H (the mutation weakens network bonding of the enzyme) [Lin 2009]; R472H (the mutation weakens network bonding of the enzyme) [Lin 2009]; R75G (the mutation weakens network bonding of the enzyme) [Lin 2009]; R83W (the mutation increases the water-accessible hydrophobic surface) [Lin 2009]; S278L (the mutation at or near the active site highly affects the catalytic efficiency of the enzyme) [Lin 2009]; S278L (the mutation decreases the enzyme tolerance to heat or SDS by mechanisms of decreasing packing efficiency) [Lin 2009]; T195I (the mutation decreases the enzyme tolerance to heat or SDS by mechanisms of decreasing packing efficiency) [Lin 2009]; T195I (the mutation destabilizes the ternary structure of the enzyme) [Lin 2009]; T375R (the mutation decreases the enzyme tolerance to heat or SDS by mechanisms of decreasing packing efficiency) [Lin 2009]; V101M (the mutation decreases the enzyme tolerance to heat or SDS by mechanisms of decreasing packing efficiency) [Lin 2009]; ectopic expression of PGI/AMF induces epithelial-to-mesenchymal transition in MCF10A epithelial breast cancer cells. Inhibition of PGI/AMF expression triggers mesenchymal-to-epithelial transition in aggressive mesenchymal-type breast cancer MD-MB-231 cells [Funasaka 2009]; D511N (the mutant shows 0.44% activity compared to the wild type enzyme) [Somarowthu 2011]; E495Q (the mutant shows 0.39% activity compared to the wild type enzyme) [Somarowthu 2011]; H100L (the mutant shows 0.16% activity compared to the wild type enzyme) [Somarowthu 2011]; H389L (inactive) [Somarowthu 2011]; H396L (the mutant shows 4.2% activity compared to the wild type enzyme) [Somarowthu 2011]; K362A (inactive) [Somarowthu 2011]; N154Q (the mutant shows 26% activity compared to the wild type enzyme) [Somarowthu 2011]
Variants in Homo sapiens: N386A (the mutant shows 36% activity compared to the wild type enzyme) [Somarowthu 2011]; Q388A (the mutant shows 5.3% activity compared to the wild type enzyme) [Somarowthu 2011]; S185A (the mutant shows 29% activity compared to the wild type enzyme) [Somarowthu 2011]; Y274F (the mutant shows 46% activity compared to the wild type enzyme) [Somarowthu 2011]; Y341F (the mutant shows 65% activity compared to the wild type enzyme) [Somarowthu 2011]
Subunits in Homo sapiens: dimer [Noltmann 1972]; dimer (2 * 70700, isomerase A, SDS-PAGE) [Tsuboi 1971]; dimer (2 * 63000, sedimentation velocity ultracentrifugation of enzyme dissociated in 6 M guanidine/HCl) [Gracy 1975]; dimer (2 * 69800, B-type subunit, isoenzyme 4, SDS-PAGE) [Sun 1990]; dimer (2 * 63200, A-type subunit, isoenzyme 1 and 2, SDS-PAGE) [Sun 1990]; dimer (1 * 6320, A-type subunit, + 1 * 69800, B-type subunit, isoenzyme 3, SDS-PAGE) [Sun 1990]; x * 56000, enzyme variant C, SDS-PAGE [Baumann 1988]; x * 60000, enzyme variant A, SDS-PAGE [Baumann 1988]; x * 57000, enzyme variant B, SDS-PAGE [Baumann 1988]; x * 50000, SDS-PAGE [Mishra 2004]; interaction of enzyme with insulin-like growth factor binding protein-3, both glycosylated and unglycosylated, results in formation of a complex of 80 kDa and in dose-dependent inhibition of enzyme [Mishra 2004]; poly(AFP-ribose)polymerase-14, i.e. PARP-14, is a binding partner of phosphoglucose isomerase/autocrine motility factor. Phosphoglucose isomerase/autocrine motility factor is degraded via the ubiquitin-lysosome system, and PARP-14 inhibits the ubiquitination of the enzyme thus contributing to its stabilization and secretion [Yanagawa 2007]; homodimer [Lin 2009]
Molecular weight in Homo sapiens: 70700 Da (2 * 70700, isomerase A, SDS-PAGE) [Tsuboi 1971]; 125000 Da (isomerase a, sedimentation equilibrium analysis) [Tsuboi 1971]; 63000 Da (2 * 63000, sedimentation velocity ultracentrifugation of enzyme dissociated in 6 M guanidine/HCl) [Gracy 1975]; 132000 Da (sedimentation velocity ultracentrifugation) [Gracy 1975]; 6320 Da (1 * 6320, A-type subunit, + 1 * 69800, B-type subunit, isoenzyme 3, SDS-PAGE) [Sun 1990]; 63200 Da (2 * 63200, A-type subunit, isoenzyme 1 and 2, SDS-PAGE) [Sun 1990]; 69800 Da (2 * 69800, B-type subunit, isoenzyme 4, SDS-PAGE) [Sun 1990]; 69800 Da (1 * 6320, A-type subunit, + 1 * 69800, B-type subunit, isoenzyme 3, SDS-PAGE) [Sun 1990]; 56000 Da (x * 56000, enzyme variant C, SDS-PAGE) [Baumann 1988]; 57000 Da (x * 57000, enzyme variant B, SDS-PAGE) [Baumann 1988]; 60000 Da (x * 60000, enzyme variant A, SDS-PAGE) [Baumann 1988]; 50000 Da (x * 50000, SDS-PAGE) [Mishra 2004]
pH optimum in Homo sapiens: 8.3 [Gracy 1975]; 7.5 (assay at) [Lin 2009]
pH range in Homo sapiens: 7-10 (about 50% of maximal activity at pH 7 and at pH 10) [Gracy 1975]
Temperature optimum in Homo sapiens: 30 °C (assay at) [Lin 2009]
Thermal stability in Homo sapiens: thermoinactivation of GPI genetic variants, overview [Lin 2009]; 54.8 °C (the melting temperature of the mutant is 54.8°C) [Somarowthu 2011]
Storage in Homo sapiens: best storage conditions: as crystalline suspension or precipitate in 0.70 saturated ammonium sulfate containing 50 mM triethanolamine buffer, pH 8.3, 1 mM EDTA, 1 mM dithiothreitol [Gracy 1975]
Oxidation stability in Homo sapiens: susceptible to oxidation of sulfhydryl groups yielding multiple electrophoretic forms with catalytic activity [Gracy 1975]
Crystal structure in Homo sapiens: molecular modeling and dynamics simulation of GTP binding [Lin 2015]
Cloning in Homo sapiens: native enzyme and mutant enzymes T5I, T224M, Q343R, D539N [Kanno 1998]; expression of wild-type and mutant enzymes in Escherichia coli strain DF2145 [Lin 2009]; expression analysis [Funasaka 2009]; PGI, expression analysis in cells from healthy and colon cancer individuals [Tsutsumi 2009]
Purification in Homo sapiens: 3 enzyme forms: isomerase a, b, and c [Tsuboi 1971]; enzyme variants A, B and C [Baumann 1988]; MonoQ column chromatography and SP ion-exchange column chromatography [Somarowthu 2011]
Application in Homo sapiens: medicine (use as a diagnostic tool in medicine) [Noltmann 1972]; medicine (frequency of enzyme variants in healthy control subjects with anti-glucoes 6-phosphate antibodies is significantly higher than in antibody-negative healthy subjects. Frequency of enzyme variants in anti-glucose 6-phosphate antibody positive patients suffering from rheumatoid arthritis is more significantly higher than in antibody-negative patients) [Muraki 2004]; medicine (mutation A346H is identified in a patient suffering fromchronic nonspherocytic hemolytic anemia. Mutation results in loss of 82% of enzyme activity, loss of enzyme capability to dimerize, and in significant changes in erythrocyte metabolism) [Repiso 2005]; medicine (sera and synovial fluids from patients with immune-based inflammatory arthritis contain significantly higher levels of enzyme activity and of enzyme protein both in inactive and active form than healthy control or patients with non-immune based inflammatory arthritis) [Schaller 2006]; medicine (enzyme expression is detected in a major proportion of lung carcinomas, and enzyme may play a part in proliferation and/or progression of the tumours as well as possibly in the differentiation of squamous cell carcinoma. higher enzyme mRNA expression may be related to the high metastatic potential of non-small cell lung carcinomas and to increased protein secretion) [Dobashi 2006]
Names used in Homo sapiens: autocrine motility factor [Funasaka 2007]; GPI [Lin 2009]; PGI [Funasaka 2009, Tsutsumi 2009, Somarowthu 2011]; PGI/AMF [Funasaka 2009]; Phosphoglucose isomerase [Funasaka 2009, Tsutsumi 2009, Somarowthu 2011]; phosphoglucose isomerase/autocrine motility factor [Funasaka 2009, Araki 2009]; AMF [Araki 2009]
Organism in Homo sapiens: isozymes PGI1-PGI3 [Tsutsumi 2009]

References:
[Noltmann 1972] Noltmann, E.A. Aldose-ketose isomerases (1972), The Enzymes, 3rd Ed. (Boyer, P. D. , ed. ), 6, 271-354.
[Tsuboi 1971] Tsuboi, K.K.; Fukunaga, K. Phosphoglucose isomerase from human erythrocyte. Preparation and properties (1971), J. Biol. Chem., 246, 7586-7594.
[Gracy 1975] Gracy, R.W.; Tilley, B.E. Phosphoglucose isomerase of human erythrocytes and cardiac tissue (1975), Methods Enzymol., 41B, 392-400.
[Sun 1990] Sun, A.Q.; Yuksel, K._.; Jacobson, T.M.; Gracy, R.W. Isolation and characterization of human glucose-6-phosphate isomerase isoforms containing two different size subunits (1990), Arch. Biochem. Biophys., 283, 120-129.
[Baumann 1988] Baumann, M.; Brand, K. Purification and characterization of phosphohexose isomerase from human gastrointestinal carcinoma and its potential relationship to neuroleukin (1988), Cancer Res., 48, 7018-7021.
[Kanno 1998] Kanno, H.; Fujii, H.; Miwa, S. Expression and enzymatic characterization of human glucose phosphate isomerase (GPI) variants accounting for GPI deficiency (1998), Blood Cells Mol. Dis., 24, 54-61.
[Muraki 2004] Muraki, Y.; Matsumoto, I.; Chino, Y.; Hayashi, T.; Suzuki, E.; Goto, D.; Ito, S.; Murata, H.; Tsutsumi, A.; Sumida, T. Glucose-6-phosphate isomerase variants play a key role in the generation of anti-GPI antibodies: possible mechanism of autoantibody production (2004), Biochem. Biophys. Res. Commun., 323, 518-522.
[Repiso 2005] Repiso, A.; Oliva, B.; Vives Corrons, J.L.; Carreras, J.; Climent, F. Glucose phosphate isomerase deficiency: enzymatic and familial characterization of Arg346His mutation (2005), Biochim. Biophys. Acta, 1740, 467-471.
[Mishra 2004] Mishra, S.; Raz, A.; Murphy, L.J. Insulin-like growth factor binding protein-3 interacts with autocrine motility factor/phosphoglucose isomerase (AMF/PGI) and inhibits the AMF/PGI function (2004), Cancer Res., 64, 2516-2522.
[Schaller 2006] Schaller, M.; Stohl, W.; Benoit, V.; Tan, S.M.; Johansen, L.; Ditzel, H.J. Patients with inflammatory arthritic diseases harbor elevated serum and synovial fluid levels of free and immune-complexed glucose-6-phosphate isomerase (G6PI) (2006), Biochem. Biophys. Res. Commun., 349, 838-845.
[Yanagawa 2007] Yanagawa, T.; Funasaka, T.; Tsutsumi, S.; Hu, H.; Watanabe, H.; Raz, A. Regulation of phosphoglucose isomerase/autocrine motility factor activities by the poly(ADP-ribose) polymerase family-14 (2007), Cancer Res., 67, 8682-8689.
[Funasaka 2007] Funasaka, T.; Hu, H.; Hogan, V.A.; Raz, A. Down-regulation of phosphoglucose isomerase/autocrine motility factor expression sensitizes human fibrosarcoma cells to oxidative stress leading to cellular senescence (2007), J. Biol. Chem., 282, 36362-36369.
[Dobashi 2006] Dobashi, Y.; Watanabe, H.; Sato, Y.; Hirashima, S.; Yanagawa, T.; Matsubara, H.; Ooi, A. Differential expression and pathological significance of autocrine motility factor/glucose-6-phosphate isomerase expression in human lung carcinomas (2006), J. Pathol., 210, 431-440.
[Lin 2009] Lin, H.; Kao, Y.; Chen, S.; Meng, M. Effects of inherited mutations on catalytic activity and structural stability of human glucose-6-phosphate isomerase expressed in Escherichia coli (2009), Biochim. Biophys. Acta, 1794, 315-323.
[Funasaka 2009] Funasaka, T.; Hogan, V.; Raz, A. Phosphoglucose isomerase/autocrine motility factor mediates epithelial and mesenchymal phenotype conversions in breast cancer (2009), Cancer Res., 69, 5349-5356.
[Tsutsumi 2009] Tsutsumi, S.; Fukasawa, T.; Yamauchi, H.; Kato, T.; Kigure, W.; Morita, H.; Asao, T.; Kuwano, H. Phosphoglucose isomerase enhances colorectal cancer metastasis (2009), Int. J. Oncol., 35, 1117-1121.
[Araki 2009] Araki, K.; Shimura, T.; Yajima, T.; Tsutsumi, S.; Suzuki, H.; Okada, K.; Kobayashi, T.; Raz, A.; Kuwano, H. Phosphoglucose isomerase/autocrine motility factor promotes melanoma cell migration through ERK activation dependent on autocrine production of interleukin-8 (2009), J. Biol. Chem., 284, 32305-32311.
[Somarowthu 2011] Somarowthu, S.; Brodkin, H.R.; DAquino, J.A.; Ringe, D.; Ondrechen, M.J.; Beuning, P.J. A tale of two isomerases: compact versus extended active sites in ketosteroid isomerase and phosphoglucose isomerase (2011), Biochemistry, 50, 9283-9295.
[Lin 2015] Lin, H.Y.; Liu, J.H.; Cheng, K.L.; Lin, J.Y.; Liu, N.R.; Meng, M. A novel binding of GTP stabilizes the structure and modulates the activities of human phosphoglucose isomerase/autocrine motility factor (2015), Biochem. Biophys. Rep., 2, 14-22 .